L-leucine biosynthesis in Desulfatibacillum aliphaticivorans

Class: Amino-acid biosynthesis

Sub-pathway: L-leucine from 3-methyl-2-oxobutanoate
Step 2 of 4: 3-isopropylmalate dehydratase large subunit, gene leuC (Dalk_0181), UniProt B8FMM4, EC 4.2.1.33
  (2R,3S)-3-isopropylmalate = (2S)-2-isopropylmalate [RHEA:32287]
  Cofactors: [4Fe-4S] cluster
  Evidence for the pathway: by sequence model
